Curated chemical-gene interactions, Comparative Toxicogenomics Database (part 2 of 5)
Organism: Mus musculus

- [Lipopolysaccharides co-treated with the compound] results in increased expression of and results in increased activity of and results in increased secretion of IL1B protein (PMID 23430110)
- [Lipopolysaccharides co-treated with the compound] results in increased expression of and results in increased secretion of IL1B protein (PMID 26086368, 26431797, 36088791)
- [Lipopolysaccharides co-treated with the compound] results in increased expression of IL1B mRNA (PMID 26086368, 26431797)
- [Lipopolysaccharides co-treated with the compound] results in increased secretion of and results in increased cleavage of IL1B protein (PMID 18604214)
- [Lipopolysaccharides co-treated with the compound] results in increased secretion of IL1B protein (PMID 19130485, 24158569, 26068648)
- lonidamine inhibits the reaction [[lipopolysaccharide, Escherichia coli O111 B4 co-treated with the compound] results in increased secretion of and affects the cleavage of IL1B protein] (PMID 36577999)
- mitochondrial uncoupler BAM15 inhibits the reaction [[the compound co-treated with lipopolysaccharide, E coli O55-B5] results in increased expression of IL1B mRNA] (PMID 33524445)
- N-(1,2,3,5,6,7-hexahydro-S-indacen-4-ylcarbamoyl)-4-(2-hydroxy-2-propanyl)-2-furansulfonamide inhibits the reaction [[lipopolysaccharide, E coli O55-B5 co-treated with the compound] results in increased secretion of IL1B protein] (PMID 29378952)
- N-(1,2,3,5,6,7-hexahydro-S-indacen-4-ylcarbamoyl)-4-(2-hydroxy-2-propanyl)-2-furansulfonamide inhibits the reaction [[lipopolysaccharide, Escherichia coli O111 B4 co-treated with the compound] results in increased secretion of IL1B protein] (PMID 32721574)
- N-(1,2,3,5,6,7-hexahydro-S-indacen-4-ylcarbamoyl)-4-(2-hydroxy-2-propanyl)-2-furansulfonamide inhibits the reaction [[Lipopolysaccharides co-treated with the compound] results in increased expression of and results in increased secretion of IL1B protein] (PMID 36088791)
- (N-(1-(((cyanoimino)(5-quinolinylamino) methyl) amino)-2,2-dimethylpropyl)-2-(3,4-dimethoxyphenyl)acetamide) inhibits the reaction [the compound inhibits the reaction [Lipopolysaccharides results in increased expression of IL1B protein]] (PMID 26068648)
- (N-(1-(((cyanoimino)(5-quinolinylamino) methyl) amino)-2,2-dimethylpropyl)-2-(3,4-dimethoxyphenyl)acetamide) inhibits the reaction [[Lipopolysaccharides co-treated with the compound] results in increased secretion of IL1B protein] (PMID 26068648)
- N-acetyl-tyrosyl-valyl-alanyl-aspartyl chloromethyl ketone inhibits the reaction [[Lipopolysaccharides co-treated with the compound] results in increased cleavage of and results in increased secretion of IL1B protein] (PMID 26819091)
- Niclosamide inhibits the reaction [[the compound co-treated with lipopolysaccharide, E coli O55-B5] results in increased expression of IL1B mRNA] (PMID 33524445)
- NLRP3 protein affects the reaction [[Lipopolysaccharides co-treated with the compound] results in increased secretion of and results in increased cleavage of IL1B protein] (PMID 18604214)
- N,N,N',N'-tetrakis(2-pyridylmethyl)ethylenediamine inhibits the reaction [[Lipopolysaccharides co-treated with the compound] results in increased cleavage of IL1B protein] (PMID 19130485)
- N,N,N',N'-tetrakis(2-pyridylmethyl)ethylenediamine inhibits the reaction [[Lipopolysaccharides co-treated with the compound] results in increased secretion of IL1B protein] (PMID 19130485)
- Okadaic Acid inhibits the reaction [[Lipopolysaccharides co-treated with the compound] results in increased expression of IL1B protein] (PMID 23430110)
- PML protein promotes the reaction [[Lipopolysaccharides co-treated with the compound] results in increased secretion of IL1B protein] (PMID 23430110)
- PML protein promotes the reaction [[resiquimod co-treated with the compound] results in increased expression of IL1B protein] (PMID 23430110)
- prim-O-glucosylcimifugin inhibits the reaction [[Lipopolysaccharides co-treated with the compound] results in increased expression of and results in increased secretion of IL1B protein] (PMID 36088791)
- PYCARD protein affects the reaction [[Lipopolysaccharides co-treated with the compound] results in increased secretion of and results in increased cleavage of IL1B protein] (PMID 18604214)
- tabersonine inhibits the reaction [the compound results in increased expression of IL1B protein] (PMID 36627344)
- zinc chloride inhibits the reaction [N,N,N',N'-tetrakis(2-pyridylmethyl)ethylenediamine inhibits the reaction [[Lipopolysaccharides co-treated with the compound] results in increased secretion of IL1B protein]] (PMID 19130485)
- the compound promotes the reaction [Ovalbumin results in increased expression of IL22 protein] (PMID 29545090)
- the compound promotes the reaction [Ovalbumin results in increased expression of IL4 protein] (PMID 29545090)
- the compound promotes the reaction [Ovalbumin results in increased expression of IL5 protein] (PMID 29545090)
- azetidine analog inhibits the reaction [the compound results in increased expression of IL6 protein] (PMID 26522449)
- fuzheng huayu inhibits the reaction [[lipopolysaccharide, E coli O55-B5 co-treated with the compound] results in increased expression of IL6 mRNA] (PMID 37544346)
- fuzheng huayu inhibits the reaction [[lipopolysaccharide, E coli O55-B5 co-treated with the compound] results in increased secretion of IL6 protein] (PMID 37544346)
- [lipopolysaccharide, E coli O55-B5 co-treated with the compound] results in increased expression of IL6 mRNA (PMID 37544346)
- [lipopolysaccharide, E coli O55-B5 co-treated with the compound] results in increased secretion of IL6 protein (PMID 37544346)
- MRS 2211 inhibits the reaction [the compound results in increased expression of IL6 protein] (PMID 24849676)
- the compound inhibits the reaction [Glucose results in increased secretion of INS1 protein] (PMID 10535451)
- Hirudins inhibits the reaction [[Lipopolysaccharides co-treated with the compound] results in increased expression of IRF2 mRNA] (PMID 34212273)
- [Lipopolysaccharides co-treated with the compound] results in increased expression of IRF2 mRNA (PMID 34212273)
- the compound promotes the reaction [ITGB1BP2 protein binds to ITGB1BP2 protein] (PMID 23184943)
- KCNJ11 protein mutant form results in decreased susceptibility to the compound (PMID 28842488)
- 1-palmitoyl-2-lysophosphatidylcholine promotes the reaction [the compound results in increased phosphorylation of MAPK1 protein] (PMID 17437542)
- 2',3'-dialdehyde ATP affects the reaction [the compound results in increased phosphorylation of MAPK1 protein] (PMID 17437542)
- 2',3'-dialdehyde ATP inhibits the reaction [1-palmitoyl-2-lysophosphatidylcholine promotes the reaction [the compound results in increased phosphorylation of MAPK1 protein]] (PMID 17437542)
- azetidine analog inhibits the reaction [the compound results in increased phosphorylation of MAPK1 protein] (PMID 26522449)
- 1-palmitoyl-2-lysophosphatidylcholine promotes the reaction [the compound results in increased phosphorylation of MAPK3 protein] (PMID 17437542)
- 2',3'-dialdehyde ATP affects the reaction [the compound results in increased phosphorylation of MAPK3 protein] (PMID 17437542)
- 2',3'-dialdehyde ATP inhibits the reaction [1-palmitoyl-2-lysophosphatidylcholine promotes the reaction [the compound results in increased phosphorylation of MAPK3 protein]] (PMID 17437542)
- azetidine analog inhibits the reaction [the compound results in increased phosphorylation of MAPK3 protein] (PMID 26522449)
- METRNL protein inhibits the reaction [Dietary Fats results in decreased abundance of the compound] (PMID 30213948)
- MFN2 protein results in increased chemical synthesis of the compound (PMID 25416777)
- MFN2 results in decreased susceptibility to the compound deficiency (PMID 22292091)
- azetidine analog inhibits the reaction [the compound results in increased expression of MMP9 protein] (PMID 26522449)
- fuzheng huayu inhibits the reaction [[lipopolysaccharide, E coli O55-B5 co-treated with the compound] results in increased expression of MYD88 protein] (PMID 37544346)
- [lipopolysaccharide, E coli O55-B5 co-treated with the compound] results in increased expression of MYD88 protein (PMID 37544346)
- [the compound co-treated with lipopolysaccharide, E coli O55-B5] promotes the reaction [NLRP3 protein binds to NEK7 protein] (PMID 36627344)
- azetidine analog inhibits the reaction [the compound affects the localization of NFATC1 protein] (PMID 26522449)
- [the compound co-treated with lipopolysaccharide, E coli O55-B5] promotes the reaction [NLRP3 protein binds to PYCARD protein] (PMID 36627344)
- [the compound co-treated with lipopolysaccharide, E coli O55-B5] results in increased activity of NLRP3 protein (PMID 36627344)
- [the compound co-treated with lipopolysaccharide, E coli O55-B5] results in increased expression of NLRP3 protein (PMID 33524445)
- the compound promotes the reaction [Lipopolysaccharides results in increased expression of NLRP3 mRNA] (PMID 29545090)
- the compound promotes the reaction [Lipopolysaccharides results in increased expression of NLRP3 protein] (PMID 29545090)
- the compound promotes the reaction [Ovalbumin results in increased expression of NLRP3 protein] (PMID 29545090)
- Carbonyl Cyanide m-Chlorophenyl Hydrazone inhibits the reaction [[the compound co-treated with lipopolysaccharide, E coli O55-B5] results in increased expression of NLRP3 protein] (PMID 33524445)
- fuzheng huayu inhibits the reaction [[lipopolysaccharide, E coli O55-B5 co-treated with the compound] results in increased expression of NLRP3 mRNA] (PMID 37544346)
- fuzheng huayu inhibits the reaction [[lipopolysaccharide, E coli O55-B5 co-treated with the compound] results in increased secretion of NLRP3 protein] (PMID 37544346)
- [lipopolysaccharide, E coli O55-B5 co-treated with the compound] results in increased expression of NLRP3 mRNA (PMID 29378952, 37544346)
- [lipopolysaccharide, E coli O55-B5 co-treated with the compound] results in increased secretion of NLRP3 protein (PMID 37544346)
- [Lipopolysaccharides co-treated with the compound] promotes the reaction [NLRP3 protein binds to PML protein] (PMID 23430110)
- [Lipopolysaccharides co-treated with the compound] promotes the reaction [NLRP3 protein binds to PYCARD protein] (PMID 23430110)
- [Lipopolysaccharides co-treated with the compound] results in increased expression of NLRP3 protein (PMID 26086368, 36088791)
- mitochondrial uncoupler BAM15 inhibits the reaction [[the compound co-treated with lipopolysaccharide, E coli O55-B5] results in increased expression of NLRP3 protein] (PMID 33524445)
- Niclosamide inhibits the reaction [[the compound co-treated with lipopolysaccharide, E coli O55-B5] results in increased expression of NLRP3 protein] (PMID 33524445)
- PML protein promotes the reaction [[Lipopolysaccharides co-treated with the compound] promotes the reaction [NLRP3 protein binds to PYCARD protein]] (PMID 23430110)
- prim-O-glucosylcimifugin inhibits the reaction [[Lipopolysaccharides co-treated with the compound] results in increased expression of NLRP3 protein] (PMID 36088791)
- tabersonine inhibits the reaction [[the compound co-treated with lipopolysaccharide, E coli O55-B5] promotes the reaction [NLRP3 protein binds to PYCARD protein]] (PMID 36627344)
- tabersonine inhibits the reaction [[the compound co-treated with lipopolysaccharide, E coli O55-B5] results in increased activity of NLRP3 protein] (PMID 36627344)
- azetidine analog inhibits the reaction [the compound results in increased expression of NOS2 protein] (PMID 26522449)
- P2RX2 protein affects the susceptibility to the compound (PMID 15081800)
- Ivermectin promotes the reaction [the compound results in increased activity of P2RX4 protein] (PMID 21638035)
- 3-(5-(2,3-dichlorophenyl)-1H-tetrazol-1-yl)methylpyridine inhibits the reaction [the compound results in increased activity of P2RX7 protein] (PMID 21638035)
- the compound promotes the reaction [Ovalbumin results in increased expression of P2RX7 protein] (PMID 29545090)
- azetidine analog inhibits the reaction [the compound results in increased expression of P2RX7 protein] (PMID 26522449)
- coomassie Brilliant Blue inhibits the reaction [the compound results in increased activity of P2RX7 protein] (PMID 21638035)
- P2RX7 gene mutant form results in decreased susceptibility to the compound (PMID 17728465, 24101734, 27466191)
- P2RX7 protein results in increased susceptibility to the compound (PMID 23565201)
- pyridoxal phosphate-6-azophenyl-2',4'-disulfonic acid inhibits the reaction [the compound results in increased activity of P2RX7 protein] (PMID 21638035)
- PARP1 protein affects the reaction [pyrithione zinc results in decreased abundance of the compound] (PMID 19809895)
- PARP1 protein affects the reaction [Zinc results in decreased abundance of the compound] (PMID 17728843)
- the compound promotes the reaction [PDK1 protein affects the abundance of Calcium] (PMID 28887310)
- PDK1 protein affects the susceptibility to the compound (PMID 28887310)
- [PDK1 protein affects the susceptibility to the compound] which affects the abundance of Calcium (PMID 28887310)
- tubacin affects the reaction [[PDK1 protein affects the susceptibility to the compound] which affects the abundance of Calcium] (PMID 28887310)
- PGP protein results in decreased phosphorylation of the compound (PMID 24338473)
- PLPP3 gene mutant form results in decreased chemical synthesis of the compound (PMID 28982073)
- [Lipopolysaccharides co-treated with the compound] results in increased expression of PML protein (PMID 23430110)
- PML protein promotes the reaction [[Lipopolysaccharides co-treated with the compound] results in increased abundance of Reactive Oxygen Species] (PMID 23430110)
- [Fenofibrate results in increased activity of PPARA protein] which results in decreased abundance of the compound (PMID 19593819)
- [[PRKAA1 gene co-treated with PRKAA2 gene] affects the susceptibility to Metformin] which results in decreased abundance of the compound (PMID 31974165)
- [[PRKAA1 gene mutant form co-treated with PRKAA2 gene mutant form] affects the susceptibility to [Dihydroxyacetone co-treated with S 4048]] which results in decreased abundance of the compound (PMID 31974165)
- [[PRKAA1 gene mutant form co-treated with PRKAA2 gene mutant form] affects the susceptibility to [Glucose co-treated with S 4048]] which results in decreased abundance of the compound (PMID 31974165)
- [the compound co-treated with lipopolysaccharide, E coli O55-B5] results in increased polymerization of PYCARD protein (PMID 36627344)
- the compound promotes the reaction [Lipopolysaccharides results in increased expression of PYCARD mRNA] (PMID 29545090)
- the compound promotes the reaction [Lipopolysaccharides results in increased expression of PYCARD protein] (PMID 29545090)
- the compound promotes the reaction [Ovalbumin results in increased expression of PYCARD protein] (PMID 29545090)
- [lipopolysaccharide, E coli O55-B5 co-treated with the compound] results in decreased expression of PYCARD mRNA (PMID 29378952)
- [lipopolysaccharide, Escherichia coli O111 B4 co-treated with the compound] promotes the reaction [PYCARD protein binds to PYCARD protein] (PMID 36577999)
- [lipopolysaccharide, Escherichia coli O111 B4 co-treated with the compound] results in increased expression of PYCARD protein (PMID 32721574)
- lonidamine inhibits the reaction [[lipopolysaccharide, Escherichia coli O111 B4 co-treated with the compound] promotes the reaction [PYCARD protein binds to PYCARD protein]] (PMID 36577999)
- N-(1,2,3,5,6,7-hexahydro-S-indacen-4-ylcarbamoyl)-4-(2-hydroxy-2-propanyl)-2-furansulfonamide inhibits the reaction [[lipopolysaccharide, Escherichia coli O111 B4 co-treated with the compound] results in increased expression of PYCARD protein] (PMID 32721574)
- PYCARD gene mutant form inhibits the reaction [the compound results in increased abundance of G(M3) Ganglioside] (PMID 24475307)
- tabersonine inhibits the reaction [[the compound co-treated with lipopolysaccharide, E coli O55-B5] results in increased polymerization of PYCARD protein] (PMID 36627344)
- [the compound co-treated with lipopolysaccharide, E coli O55-B5] results in increased expression of and results in increased phosphorylation of RELA protein (PMID 33524445)
- [Carbonyl Cyanide m-Chlorophenyl Hydrazone co-treated with the compound co-treated with lipopolysaccharide, E coli O55-B5] results in decreased expression of RELA protein (PMID 33524445)
- Carbonyl Cyanide m-Chlorophenyl Hydrazone inhibits the reaction [[the compound co-treated with lipopolysaccharide, E coli O55-B5] results in increased phosphorylation of RELA protein] (PMID 33524445)
- fuzheng huayu inhibits the reaction [[lipopolysaccharide, E coli O55-B5 co-treated with the compound] results in increased phosphorylation of RELA protein] (PMID 37544346)
- [lipopolysaccharide, E coli O55-B5 co-treated with the compound] results in increased phosphorylation of RELA protein (PMID 37544346)
- [mitochondrial uncoupler BAM15 co-treated with the compound co-treated with lipopolysaccharide, E coli O55-B5] results in decreased expression of RELA protein (PMID 33524445)
- mitochondrial uncoupler BAM15 inhibits the reaction [[the compound co-treated with lipopolysaccharide, E coli O55-B5] results in increased phosphorylation of RELA protein] (PMID 33524445)
- Niclosamide inhibits the reaction [[the compound co-treated with lipopolysaccharide, E coli O55-B5] results in increased expression of and results in increased phosphorylation of RELA protein] (PMID 33524445)
- Niclosamide inhibits the reaction [the compound results in increased expression of RHOF mRNA] (PMID 29733962)
- the compound promotes the reaction [Ovalbumin results in increased expression of RORC mRNA] (PMID 29545090)
- the compound results in increased expression of and results in increased secretion of S100A4 protein (PMID 29733962)
- Niclosamide inhibits the reaction [the compound results in increased expression of S100A4 protein] (PMID 29733962)
- SIRT3 protein inhibits the reaction [Metformin results in decreased abundance of the compound] (PMID 23166782)
- MK-886 promotes the reaction [SOD2 gene mutant form results in decreased abundance of the compound] (PMID 25362851)
- SOD2 gene mutant form results in decreased abundance of the compound (PMID 25362851)
- SOD2 protein affects the chemical synthesis of the compound (PMID 20638473)
- the compound inhibits the reaction [Edetic Acid inhibits the reaction [SRR protein results in increased abundance of D-Aspartic Acid]] (PMID 27387750)
- the compound promotes the reaction [SRR protein results in increased abundance of D-Aspartic Acid] (PMID 27387750)
- SYN2 mutant form inhibits the reaction [the compound results in increased abundance of Calcium] (PMID 18701217)
- TALDO1 gene mutant form results in increased abundance of the compound (PMID 19436114)
- the compound promotes the reaction [Ovalbumin results in decreased expression of TBX21 mRNA] (PMID 29545090)
- azetidine analog inhibits the reaction [the compound results in decreased secretion of TIMP1 protein] (PMID 26522449)
- fuzheng huayu inhibits the reaction [[lipopolysaccharide, E coli O55-B5 co-treated with the compound] results in increased expression of TLR4 protein] (PMID 37544346)
- [lipopolysaccharide, E coli O55-B5 co-treated with the compound] results in increased expression of TLR4 protein (PMID 37544346)
- [the compound co-treated with lipopolysaccharide, E coli O55-B5] results in increased expression of TNF mRNA (PMID 33524445)
- the compound deficiency inhibits the reaction [TNF protein results in increased transport of Chlorides] (PMID 10783394)
- the compound deficiency inhibits the reaction [TNF protein results in increased transport of Potassium] (PMID 10783394)
- azetidine analog inhibits the reaction [the compound results in increased secretion of TNF protein] (PMID 26522449)
- Carbonyl Cyanide m-Chlorophenyl Hydrazone inhibits the reaction [[the compound co-treated with lipopolysaccharide, E coli O55-B5] results in increased expression of TNF mRNA] (PMID 33524445)
- fuzheng huayu inhibits the reaction [[lipopolysaccharide, E coli O55-B5 co-treated with the compound] results in increased expression of TNF mRNA] (PMID 37544346)
- fuzheng huayu inhibits the reaction [[lipopolysaccharide, E coli O55-B5 co-treated with the compound] results in increased secretion of TNF protein] (PMID 37544346)
- ginsenoside Rg3 inhibits the reaction [[Lipopolysaccharides co-treated with the compound] results in increased secretion of TNF protein] (PMID 33050067)
- gypenoside LXXV inhibits the reaction [[Lipopolysaccharides co-treated with the compound] results in increased secretion of TNF protein] (PMID 33050067)
- [lipopolysaccharide, E coli O55-B5 co-treated with the compound] results in increased expression of TNF mRNA (PMID 37544346)
- [lipopolysaccharide, E coli O55-B5 co-treated with the compound] results in increased secretion of TNF protein (PMID 29378952, 37544346)
- [lipopolysaccharide, Escherichia coli O111 B4 co-treated with the compound] results in increased secretion of TNF protein (PMID 36577999)
- [Lipopolysaccharides co-treated with the compound] results in increased expression of TNF protein (PMID 23430110)
- [Lipopolysaccharides co-treated with the compound] results in increased secretion of TNF protein (PMID 33050067)
- mitochondrial uncoupler BAM15 inhibits the reaction [[the compound co-treated with lipopolysaccharide, E coli O55-B5] results in increased expression of TNF mRNA] (PMID 33524445)
- Niclosamide inhibits the reaction [[the compound co-treated with lipopolysaccharide, E coli O55-B5] results in increased expression of TNF mRNA] (PMID 33524445)
- TNFSF11 protein results in increased abundance of the compound (PMID 26287518)
- ethyl-1-(4-(2*3*3-trichloroacrylamide)phenyl)-5-(trifluoromethyl)-1H-pyrazole-4-carboxylate inhibits the reaction [the compound results in increased activity of TRPC3 protein] (PMID 19289841)
- UCP1 results in decreased abundance of the compound (PMID 26670611)
- Acetylcysteine inhibits the reaction [XRCC1 gene mutant form results in decreased abundance of the compound] (PMID 30998386)
- Acetylcysteine promotes the reaction [XRCC1 protein results in increased abundance of the compound] (PMID 30998386)
- XRCC1 gene mutant form results in decreased abundance of the compound (PMID 30998386)
- XRCC1 protein results in increased abundance of the compound (PMID 30998386)

Effects on cell and tissue processes:
- 2,3,5-trimethyl-6-(12-hydroxy-5,10-dodecadiynyl)-1,4-benzoquinone inhibits the reaction [the compound results in increased apoptotic process], in Peritoneal Cavity, Macrophages, Cells, Cultured (PMID 18984060)
- acetyl-leucyl-glutamyl-histidyl-aspartal inhibits the reaction [the compound results in increased apoptotic process], in Peritoneal Cavity, Macrophages, Cells, Cultured (PMID 18984060)
- the compound results in increased apoptotic process, in Peritoneal Cavity, Macrophages, Cells, Cultured (PMID 18984060)
- benzoylcarbonyl-aspartyl-glutamyl-valyl-aspartyl-fluoromethyl ketone inhibits the reaction [the compound results in increased apoptotic process], in Peritoneal Cavity, Macrophages, Cells, Cultured (PMID 18984060)
- Cyclosporine inhibits the reaction [the compound results in increased apoptotic process], in Peritoneal Cavity, Macrophages, Cells, Cultured (PMID 18984060)
- Masoprocol inhibits the reaction [the compound results in increased apoptotic process], in Peritoneal Cavity, Macrophages, Cells, Cultured (PMID 18984060)
- MK-886 inhibits the reaction [the compound results in increased apoptotic process], in Peritoneal Cavity, Macrophages, Cells, Cultured (PMID 18984060)
- Quinacrine inhibits the reaction [the compound results in increased apoptotic process], in Peritoneal Cavity, Macrophages, Cells, Cultured (PMID 18984060)
- zileuton inhibits the reaction [the compound results in increased apoptotic process], in Peritoneal Cavity, Macrophages, Cells, Cultured (PMID 18984060)

Compound: Adenosine Triphosphate (MeSH D000255)
